Reaction: spermidine (MNXM124) + ATP (MNXM3) + glutathione (MNXM490899) = glutathionylspermidine (MNXM1371115) + H(+) (MNXM1) + ADP (MNXM40333) + phosphate (MNXM9)
Mass and charge balanced.
Compounds:
- spermidine (MNXM124; chebi:57834), C7H22N3, charge 3, SMILES [NH3+]CCCC[NH2+]CCC[NH3+]
- ATP (MNXM3; chebi:30616), C10H12N5O13P3, charge -4, SMILES NC1=NC=NC2=C1N=CN2[C@@H]1O[C@H](COP(=O)([O-])OP(=O)([O-])OP(=O)([O-])[O-])[C@@H](O)[C@H]1O
- glutathione (MNXM490899; chebi:57925), C10H16N3O6S, charge -1, SMILES [NH3+][C@@H](CCC(=O)N[C@@H](CS)C(=O)NCC(=O)[O-])C(=O)[O-]
- glutathionylspermidine (MNXM1371115; metacycM:GLUTATHIONYLSPERMIDINE), C17H36N6O5S, charge 2, SMILES [NH3+]CCC[NH2+]CCCCNC(=O)CNC(=O)[C@H](CS)NC(=O)CC[C@H]([NH3+])C(=O)[O-]
- H(+) (MNXM1; mnx:PROTON), H, charge 1, SMILES [H+]
- ADP (MNXM40333; chebi:456216), C10H12N5O10P2, charge -3, SMILES NC1=NC=NC2=C1N=CN2[C@@H]1O[C@H](COP(=O)([O-])OP(=O)([O-])[O-])[C@@H](O)[C@H]1O
- phosphate (MNXM9; chebi:43474), HO4P, charge -2, SMILES [H]OP(=O)([O-])[O-]

The same reaction in each source database:
- MetaCyc: spermidine + glutathione + ATP => glutathionylspermidine + ADP + phosphate + H+

Names: glutathionylspermidine synthase; trypanothione synthase
EC numbers: 6.3.1.8 (glutathionylspermidine synthase); 6.3.1.9 (trypanothione synthase)
Source identifiers: MetaCyc GSPSYN-RXN
MetaNetX MNXR197703
